Pathway: AMP biosynthesis via salvage pathway
Organism: Acidothermus cellulolyticus (strain ATCC 43068 / DSM 8971 / 11B)

Class: Purine metabolism

Sub-pathway: AMP from ADP
Step 1 of 1: Adenylate kinase, gene adk (Acel_0327), UniProt A0LRP1, EC 2.7.4.3
  AMP + ATP = 2 ADP [RHEA:12973]
  Location: Cytoplasm
  Function: Catalyzes the reversible transfer of the terminal phosphate group between ATP and AMP. Plays an important role in cellular energy homeostasis and in adenine nucleotide metabolism.
  Evidence for the pathway: by sequence model

Sub-pathway: AMP from adenine
Step 1 of 1: Adenine phosphoribosyltransferase, gene apt (Acel_1339), UniProt A0LUK1, EC 2.4.2.7
  AMP + diphosphate = 5-phospho-alpha-D-ribose 1-diphosphate + adenine [RHEA:16609]
  Location: Cytoplasm
  Function: Catalyzes a salvage reaction resulting in the formation of AMP, that is energically less costly than de novo synthesis.
  Evidence for the pathway: by sequence model
